Reaction: 4-(methylamino)antipyrine (MNXM128435) + formaldehyde (MNXM1364673) + NADP(+) (MNXM5) + H2O (WATER) = H(+) (MNXM1) + aminophenazone (MNXM41863) + O2 (MNXM735438) + NADPH (MNXM738702)
Mass and charge balanced.
Compounds:
- 4-(methylamino)antipyrine (MNXM128435; chebi:73261), C12H15N3O, charge 0, SMILES CNC1=C(C)N(C)N(C2=CC=CC=C2)C1=O
- formaldehyde (MNXM1364673; chebi:16842), CH2O, charge 0, SMILES [H]C([H])=O
- NADP(+) (MNXM5; chebi:58349), C21H25N7O17P3, charge -3, SMILES NC(=O)C1=CC=C[N+]([C@@H]2O[C@H](COP(=O)([O-])OP(=O)([O-])OC[C@H]3O[C@@H](N4C=NC5=C4N=CN=C5N)[C@H](OP(=O)([O-])[O-])[C@@H]3O)[C@@H](O)[C@H]2O)=C1
- H2O (WATER; mnx:WATER), H2O, charge 0, SMILES [H]O[H]
- H(+) (MNXM1; mnx:PROTON), H, charge 1, SMILES [H+]
- aminophenazone (MNXM41863; chebi:160246), C13H17N3O, charge 0, SMILES CC1=C(N(C)C)C(=O)N(C2=CC=CC=C2)N1C
- O2 (MNXM735438; chebi:15379), O2, charge 0, SMILES O=O
- NADPH (MNXM738702; chebi:57783), C21H26N7O17P3, charge -4, SMILES NC(=O)C1=CN([C@@H]2O[C@H](COP(=O)([O-])OP(=O)([O-])OC[C@H]3O[C@@H](N4C=NC5=C4N=CN=C5N)[C@H](OP(=O)([O-])[O-])[C@@H]3O)[C@@H](O)[C@H]2O)C=CC1

The same reaction in each source database:
- SABIO-RK: H+ + NADPH + O2 + Aminopyrine = H2O + NADP+ + Formaldehyde + Noramidopyrine

Names: unspecific monooxygenase
EC numbers: 1.14.14.1 (unspecific monooxygenase)
Source identifiers: SABIO-RK 14155
MetaNetX MNXR172057
